Regulator: MAX (MYC associated transcriptional regulator X)
Species: Homo sapiens
Database: CollecTRI2
Regulator class: DNA-binding transcription factor
Content: signed links from curated resources and from text mining of abstracts (ExTRI2); counts in brackets are statements of an increase or a decrease

Activated targets (11):
- CCL2 (C-C motif chemokine ligand 2): ExTRI2 (2 up, 0 down); PMID 24379347
- CHI3L1 (chitinase 3 like 1): GEREDB; PMID 17160890
- FASLG (Fas ligand): TRRUST, NTNU Curated (2 up, 0 down); PMID 10734130, 11050389
- G6PC1 (glucose-6-phosphatase catalytic subunit 1): ExTRI2; PMID 12480946
- MLXIPL (MLX interacting protein like): GEREDB; PMID 17341548
- ODC1 (ornithine decarboxylase 1): ExTRI2, HTRI, TRRUST, GEREDB, NTNU Curated, DoRothEA_A (8 up, 1 down); PMID 8262968, 7478599, 9294616, 18806825, 8637719, 9565685, 9162900, 10072196 and 2 more
- PAX3 (paired box 3): GEREDB, NTNU Curated; PMID 12095979
- PKLR (pyruvate kinase L/R): ExTRI2, NTNU Curated (3 up, 0 down); PMID 17341548
- PTMA (prothymosin alpha): ExTRI2; PMID 8196628
- SERF2 (small EDRK-rich factor 2): DoRothEA_A; PMID 22951020
- YBX1 (Y-box binding protein 1): NTNU Curated; PMID 12080043

Repressed targets (16):
- TP53 (tumor protein p53): NTNU Curated (1 up, 1 down); PMID 7969121
- CCNB1 (cyclin B1): GEREDB; PMID 8808703
- PDLIM7 (PDZ and LIM domain 7): NTNU Curated; PMID 10074148
- IGFBP1 (insulin like growth factor binding protein 1): ExTRI2; PMID 35146559
- NPRL3 (NPR3 like, GATOR1 complex subunit): DoRothEA_A
- SERPINE1 (serpin family E member 1): NTNU Curated; PMID 12551947
- CCND2 (cyclin D2): NTNU Curated; PMID 10508165
- CDKN1B (cyclin dependent kinase inhibitor 1B): IntAct, NTNU Curated; PMID 18393360, 11313917
- CEBPD (CCAAT enhancer binding protein delta): NTNU Curated (0 up, 4 down); PMID 20426839, 17471507
- PRKD1 (protein kinase D1): ExTRI2 (0 up, 2 down); PMID 35440696
- EDN1 (endothelin 1): ExTRI2; PMID 10446908
- NDRG1 (N-myc downstream regulated 1): GEREDB, NTNU Curated (0 up, 2 down); PMID 10381566
- CCND1 (cyclin D1): NTNU Curated; PMID 8196642
- RUNX1 (RUNX family transcription factor 1): ExTRI2 (1 up, 2 down); PMID 38172714
- BRD7 (bromodomain containing 7): TRRUST, NTNU Curated; PMID 19111069
- MYC (MYC proto-oncogene, bHLH transcription factor): ExTRI2, TRRUST, NTNU Curated (1 up, 3 down); PMID 9797456, 7700652, 26070438, 8972190, 7630640

Targets with no sign in the literature, given a positive sign by the database's default rules (19):
- AQP2 (aquaporin 2): ExTRI2; PMID 28298358
- HOTAIR (HOX transcript antisense RNA): ExTRI2; PMID 29740493
- DDR2 (discoidin domain receptor tyrosine kinase 2): NTNU Curated; PMID 18664364
- DDIT3 (DNA damage inducible transcript 3): HTRI; PMID 15021909
- TAC1 (tachykinin precursor 1): TFactS
- IRF2 (interferon regulatory factor 2): ExTRI2; PMID 26936111
- TERT (telomerase reverse transcriptase): TRRUST, NTNU Curated; PMID 12941894, 19003324, 11274400, 21855630
- THBS1 (thrombospondin 1): NTNU Curated; PMID 20876797
- MALAT1 (metastasis associated lung adenocarcinoma transcript 1): ExTRI2; PMID 29740493
- GADD45A (growth arrest and DNA damage inducible alpha): HTRI; PMID 15021909
- CEBPA (CCAAT enhancer binding protein alpha): NTNU Curated; PMID 17082780
- HMOX1 (heme oxygenase 1): ExTRI2; PMID 8288554
- CIDEB (cell death inducing DFFA like effector b): ExTRI2; PMID 26936111
- HAP1 (huntingtin associated protein 1): ExTRI2; PMID 27737633
- ID2 (inhibitor of DNA binding 2): NTNU Curated; PMID 12824180
- CXCR4 (C-X-C motif chemokine receptor 4): NTNU Curated; PMID 11145693
- ACE (angiotensin I converting enzyme): ExTRI2; PMID 31042763
- OPRK1 (opioid receptor kappa 1): NTNU Curated; PMID 15800190
- CAT (catalase): NTNU Curated; PMID 12565711
